4-nitrotoluene degradation II

Organisms with evidence: Mycobacterium tuberculosis H37Rv, Comamonas testosteroni, Rhodococcus jostii RHA1
Source: MetaCyc
The source copy stores no step order; order and directions below are inferred from shared metabolites.

Reaction steps:
1. 4-nitrotoluene + 2 NADPH + 2 H+ => 4-hydroxylaminotoluene + H2O + 2 NADP+ (EC 1.7.1.-; RXN-8828)
   enzyme: 4-nitrotoluene nitroreductase, gene not recorded
2. 4-hydroxylaminotoluene => 2-amino-5-methylphenol (EC 5.4.4.1; RXN-8829)
   enzyme: 4-hydroxylaminotoluene aminohydroxymutase, gene not recorded
3. 2-amino-5-methylphenol + oxygen => H+ + (2Z,4E)-2-amino-5-methyl-muconate semialdehyde (EC 1.13.11.74; RXN-8832)
   enzyme: 6-amino-m-cresol 1,6-dioxygenase, gene not recorded
4. (2Z,4E)-2-amino-5-methyl-muconate semialdehyde + H2O + NAD+ => 2 H+ + (2Z,4E)-2-amino-5-methyl-muconate + NADH (EC 1.2.1.32; RXN-8831)
   enzyme: 2-amino-5-methyl-muconate semialdehyde dehydrogenase, gene not recorded
5. H+ + (2Z,4E)-2-amino-5-methyl-muconate + H2O => (E)-5-methyl-2-oxo-3-hex-3-enedioate + ammonium (EC 3.5.99.5; RXN-8840)
   enzyme: 2-amino-5-methyl-muconate deaminase, gene not recorded (protein 2-aminomuconate deaminase)
6. H+ + (E)-5-methyl-2-oxo-3-hex-3-enedioate => (4E)-2-oxo-hex-4-enoate + CO2 (EC 4.1.1.77; RXN-8841)
   enzyme: 5-methyl-2-oxo-3-hexene-1,6-dioate decarboxylase, gene not recorded; activated by Mg2+ (allosteric)
7. (4E)-2-oxo-hex-4-enoate + H2O + an oxidized unknown electron carrier => (3Z)-4-hydroxy-2-oxohexenoate + a reduced unknown electron carrier (EC 4.2.1.-; RXN-8842)
   enzyme: 2-oxo-4-hexenoate hydratase, gene not recorded
8. (3Z)-4-hydroxy-2-oxohexenoate + a reduced unknown electron carrier <=> (S)-4-hydroxy-2-oxohexanoate + an oxidized unknown electron carrier (EC 1.1.99.-; RXN-14412)
   no enzyme is linked to this step in the database
9. (S)-4-hydroxy-2-oxohexanoate <=> pyruvate + 1-propanal (EC 4.1.3.43; RXN-12735)
   enzyme: 4-hydroxy-2-oxohexanoate aldolase [Mycobacterium tuberculosis], encoded by hsaF (Rv3534c); cofactors: Mn2+
   enzyme: 4-hydroxy-2-oxohexanoate aldolase [Comamonas testosteroni], encoded by tesG (Q83VZ3)
   enzyme: 4-hydroxy-2-oxohexanoate aldolase [Rhodococcus jostii], encoded by hsaF (RHA1_ro04535)

Genes (2): hsaF, tesG

Identifier: PWY-5644
Pathway class: 4-Nitrotoluene Degradation
Expected taxonomic range: Bacteria
